Automatic matches of the figure's words to Homo sapiens gene names (unchecked): TYK2, JAK1, STAT1, STAT3

Caption: Selected cytokines and their signal transduction pathways are depicted in simplified fashion to illustrate representative interactions between cytokine and glucocorticoid receptor (GR) signaling events. Cortisol binds to GR, resulting in dissociation of heat shock protein (HSP) complexes and subsequent phosphorylation. GR then translocates to the nucleus where it dimerizes and either interacts with other transcription factors, or binds to glucocorticoid response elements (GREs) upstream of GR-regulated genes (e.g. inhibitor κ-B or IκB). TNF-alpha binds to its receptor and results in activation of IκB kinase β (IKKβ), which phosphorylates IκB, allowing NF-κB (shown here as p65 and p50 Rel subunits) to translocate to the nucleus. Through protein-protein interactions, activated NF-κB associates with GR, thus interfering with GR-DNA-binding. IL-1 binds to its receptor initiating a) mitogen activated protein kinase (MAPK) kinase (MKK)4/7, which culminates in activation of Jun amino-terminal kinase (JNK), b) MKK3/6, which culminates in activation of p38, and c) Ras, which results in activation of the extracellular signal-related kinase (Erk)1/2. Of note, MKK4/7 activation of JNK can also occur through TNF-alpha receptor binding. As depicted by the dotted lines, both p38 and JNK can phosphorylate key GR residues, thereby disrupting nuclear translocation of GR. Interferon (IFN)-α binds to its receptor resulting in Janus kinase (Jak) phosphorylation, represented as Jak1 and tyrosine kinase (Tyk)2. Jak1 phosphorylates signal transducers and activators of transcription (STAT) proteins, including STAT1, STAT3, and STAT5. Tyk2 can also activate elements of the Ras signaling pathway, resulting in activation of Erk1/2. Activated STATs translocate to the nucleus, where they can interact with GR through protein-protein interactions, thereby interfering with GR DNA-binding. Phospholipids are hydrolyzed by phospholipase A2 (PLA2) to form arachidonic acid which is metabolized by cyclooxygenase (COX) 2 to produce prostaglandin D2 (PGD2). Stimulation of serotonergic receptors 4, 6, or 7 (5-HT4, 6, 7) and beta adrenergic receptors (β1) induces a conformational change in G stimulatory (Gs) protein, which then activates adenylyl cyclase (AC). AC, in turn, converts adenosine triphosphate (ATP) to cyclic adenosine monophosphate (cAMP). cAMP then induces a conformational changes in protein kinase A (PKA), which translocates to the nucleus where it is able to enhance GR DNA-binding. In addition, the catalytic subunit of PKA (PKAc) interacts with p65, thereby inhibiting NF-κB nuclear translocation.
Paper: Cytokine-Effects on Glucocorticoid Receptor Function: Relevance to Glucocorticoid Resistance and the Pathophysiology and Treatment of Major Depression. Thaddeus W.W. Pace, et al. Brain Behav Immun. ;21(1):9-19. PMC1820632, Figure 1
Pathway figure: Cytokine-Effects on Glucocorticoid Receptor Function: Relevance to Glucocorticoid Resistance and the Pathophysiology and Treatment of Major Depression
